# Lazertinib (USAN/INN)
KEGG drug D11980

Properties:
  Formula: C30H34N8O3
  Exact mass: 554.2754
  Mol weight: 554.64

Efficacy:
  Antineoplastic, Receptor tyrosine kinase inhibitor

Targets:
  EGFR* [HSA_VAR:1956v2]

Pathways of the targets:
  EGFR tyrosine kinase inhibitor resistance (hsa01521)
  MAPK signaling pathway (hsa04010)
  ErbB signaling pathway (hsa04012)
  Pathways in cancer (hsa05200)

Metabolism:
  Enzyme: CYP3A4

Class:
  Antineoplastic
  DG01918  Tyrosine kinase inhibitor
  DG01917  Receptor tyrosine kinase inhibitor
  DG03162  EGFR inhibitor
  Metabolizing enzyme substrate
  DG01633  CYP3A/CYP3A4 substrate
  DG02913  CYP3A4 substrate

Classification:
  Anatomical Therapeutic Chemical (ATC) classification > L ANTINEOPLASTIC AND IMMUNOMODULATING AGENTS > L01 ANTINEOPLASTIC AGENTS > L01E PROTEIN KINASE INHIBITORS > L01EB Epidermal growth factor receptor (EGFR) tyrosine kinase inhibitors > L01EB09 Lazertinib
  Drug groups > Antineoplastic > DG01918  Tyrosine kinase inhibitor > DG01917  Receptor tyrosine kinase inhibitor > DG03162  EGFR inhibitor > DG03205  Lazertinib
  Drug groups > Metabolizing enzyme substrate > DG01633  CYP3A/CYP3A4 substrate > DG02913  CYP3A4 substrate > DG03205  Lazertinib
  Target-based classification of drugs > Protein kinases > Receptor tyrosine kinases (RTK) > EGFR family > EGFR* [HSA_VAR:1956v2]
  Drug metabolizing enzymes and transporters [br08309.html] > Drug metabolizing enzymes

Comment:
  Treatment of non-small cell lung cancer (NSCLC)
  ATC code: L01EB09
  Chemical structure group: DG03205
  Product (DG03205): D12245<JP/US>

Cross-references:
  CAS: 1903008-80-9
  PubChem: 497620393
